Causal activity model. Organism: Saccharomyces cerevisiae S288C.

1. uroporphyrin-III C-methyltransferase activity, enabled by MET1 [automatically integrated combinatorial: GO_REF:0000123]
   uroporphyrinogen III(8-) + S-adenosyl-L-methionine zwitterion => hydron + S-adenosyl-L-homocysteine zwitterion + precorrin-2(7-) [GO_REF:0000123]
   occurs in: cytosol [GO_REF:0000123]
   part of: siroheme biosynthetic process [GO_REF:0000123]
   provides input for step 2 (MET8 precorrin-2 dehydrogenase activity) [automatically integrated combinatorial: GO_REF:0000123]

2. precorrin-2 dehydrogenase activity, enabled by MET8 [automatically integrated combinatorial: GO_REF:0000123]
   NAD(1-) + precorrin-2(7-) => hydron + NADH(2-) + sirohydrochlorin(8-) [GO_REF:0000123]
   occurs in: cytosol [GO_REF:0000123]
   part of: siroheme biosynthetic process [GO_REF:0000123]
   provides input for step 3 (MET8 sirohydrochlorin ferrochelatase activity) [automatically integrated combinatorial: GO_REF:0000123]

3. sirohydrochlorin ferrochelatase activity, enabled by MET8 [automatically integrated combinatorial: GO_REF:0000123]
   iron(2+) + sirohydrochlorin(8-) => hydron + siroheme(8-) [GO_REF:0000123]
   occurs in: cytosol [GO_REF:0000123]
   part of: siroheme biosynthetic process [GO_REF:0000123]

Gene products: MET1, MET8

Model: siroheme biosynthesis